rhto: Arginine and proline metabolism
Organism: Rhodotorula toruloides
30 reactions and 17 genes.

1. 1-pyrroline-5-carboxylate dehydrogenase (r_0012), EC 1.2.1.88
   1-pyrroline-5-carboxylate + 2 H2O + NAD <-> H+ + L-glutamate + NADH  (mitochondrion)
   Genes: RHTO_07378
   Note: Included by getModelFromHomology

2. aspartate transaminase (r_0217), EC 2.6.1.1
   L-glutamate + oxaloacetate -> 2-oxoglutarate + L-aspartate  (mitochondrion)
   Genes: RHTO_01027
   Note: Included by getModelFromHomology

3. L-erythro-4-hydroxyglutamate:2-oxoglutarate aminotransferase (r_0682), EC 2.6.1.1
   2-oxoglutarate + erythro-4-hydroxy-L-glutamic acid -> 4-hydroxy-2-oxoglutarate + L-glutamate  (mitochondrion)
   Genes: RHTO_01027
   Note: Included by getModelFromHomology

4. adenosylmethionine decarboxylase (r_0145), EC 4.1.1.50
   H+ + S-adenosyl-L-methionine -> CO2 + S-adenosylmethioninamine  (cytoplasm)
   Genes: RHTO_05506
   Note: Included by getModelFromHomology

5. spermidine synthase (r_1001), EC 2.5.1.16
   putrescine + S-adenosylmethioninamine -> 5'-S-methyl-5'-thioadenosine + H+ + spermidine  (cytoplasm)
   Genes: RHTO_04540
   Note: Included by getModelFromHomology

6. spermine synthase (r_1002), EC 2.5.1.22
   S-adenosylmethioninamine + spermidine -> 5'-S-methyl-5'-thioadenosine + H+ + spermine  (cytoplasm)
   Genes: RHTO_04540
   Note: Included by getModelFromHomology

7. poylamine oxidase (r_0937), EC 1.5.3.17
   H2O + oxygen + spermine -> 3-aminopropanal + hydrogen peroxide + spermidine  (cytoplasm)
   Genes: RHTO_05237
   Note: Identified from homology, manual curation

8. aldehyde dehydrogenase (acetylaldehyde, NAD) (r_0174), EC 1.2.1.5
   acetaldehyde + H2O + NAD -> acetate + 2 H+ + NADH  (mitochondrion)
   Genes: RHTO_02062 or RHTO_04310 or RHTO_04425 or RHTO_05838
   Note: Included by getModelFromHomology

9. aldehyde dehydrogenase (acetylaldehyde, NADP) (r_0175), EC 1.2.1.5
   acetaldehyde + H2O + NADP(+) -> acetate + 2 H+ + NADPH  (mitochondrion)
   Genes: RHTO_02062 or RHTO_04310 or RHTO_04425 or RHTO_05838
   Note: Included by getModelFromHomology

10. aldehyde dehydrogenase (indole-3-acetaldehyde, NAD) (r_0176), EC 1.2.1.5
   H2O + indol-3-ylacetaldehyde + NAD -> 2 H+ + indole-3-acetate + NADH  (mitochondrion)
   Genes: RHTO_02062 or RHTO_04310 or RHTO_04425 or RHTO_05838
   Note: Included by getModelFromHomology

11. aldehyde dehydrogenase (indole-3-acetaldehyde, NADP) (r_0178), EC 1.2.1.5
   H2O + indol-3-ylacetaldehyde + NADP(+) -> 2 H+ + indole-3-acetate + NADPH  (mitochondrion)
   Genes: RHTO_02062 or RHTO_04310 or RHTO_04425 or RHTO_05838
   Note: Included by getModelFromHomology

12. Aminobutyraldehyde dehydrogenase (r_0201), EC 1.2.1.5
   4-aminobutanal + H2O + NAD -> gamma-aminobutyrate + 2 H+ + NADH  (mitochondrion)
   Genes: RHTO_02062 or RHTO_04310 or RHTO_04425 or RHTO_05838
   Note: Included by getModelFromHomology

13. arginase (r_0206), EC 3.5.3.1
   H2O + L-arginine -> ornithine + urea  (cytoplasm)
   Genes: RHTO_05160
   Note: Included by getModelFromHomology

14. ornithine decarboxylase (r_0817), EC 4.1.1.17
   H+ + ornithine -> CO2 + putrescine  (cytoplasm)
   Genes: RHTO_05034
   Note: Included by getModelFromHomology

15. ornithine transaminase (r_0819), EC 2.6.1.13
   2-oxoglutarate + ornithine -> L-glutamate + L-glutamic 5-semialdehyde  (cytoplasm)
   Genes: RHTO_02358
   Note: Included by getModelFromHomology

16. aspartate transaminase (r_0216), EC 2.6.1.1
   2-oxoglutarate + L-aspartate <-> L-glutamate + oxaloacetate  (cytoplasm)
   Genes: RHTO_00425 or RHTO_01027
   Note: Included by getModelFromHomology

17. glutamate 5-kinase (r_0468), EC 2.7.2.11
   ATP + L-glutamate -> ADP + L-gamma-glutamyl phosphate  (cytoplasm)
   Genes: RHTO_02811
   Note: Included by getModelFromHomology

18. glutamate-5-semialdehyde dehydrogenase (r_0473), EC 1.2.1.41
   H+ + L-gamma-glutamyl phosphate + NADPH -> L-glutamic 5-semialdehyde + NADP(+) + phosphate  (cytoplasm)
   Genes: RHTO_05993
   Note: Included by getModelFromHomology

19. L-Glutamate 5-semialdehyde:NAD+ oxidoreductase (t_0050), EC 1.5.1.12
   H2O + L-glutamic 5-semialdehyde + NAD <-> H+ + L-glutamate + NADH  (cytoplasm)
   Genes: RHTO_07378
   Note: Included by getModelFromHomology

20. aldehyde dehydrogenase (acetaldehyde, NADP) (r_0173), EC 1.2.1.4
   acetaldehyde + H2O + NADP(+) -> acetate + 2 H+ + NADPH  (cytoplasm)
   Genes: RHTO_04310 or RHTO_04425 or RHTO_05838
   Note: Included by getModelFromHomology

21. aldehyde dehydrogenase (indole-3-acetaldehyde, NADP) (r_0177), EC 1.2.1.4
   H2O + indol-3-ylacetaldehyde + NADP(+) -> 2 H+ + indole-3-acetate + NADPH  (cytoplasm)
   Genes: RHTO_04310 or RHTO_04425 or RHTO_05838
   Note: Included by getModelFromHomology

22. cytosine deaminase (r_0318), EC 3.5.4.1
   cytosine + H+ + H2O -> ammonium + uracil  (cytoplasm)
   Genes: RHTO_07998
   Note: Included by getModelFromHomology

23. L-1-pyrroline-3-hydroxy-5-carboxylate dehydrogenase (r_0672), EC 1.2.1.88
   1-pyrroline-3-hydroxy-5-carboxylic acid + 2 H2O + NAD <-> erythro-4-hydroxy-L-glutamic acid + H+ + NADH  (mitochondrion)
   Genes: RHTO_07378
   Note: Included by getModelFromHomology

24. L-4-hydroxyglutamate semialdehyde dehydrogenase (r_0673), EC 1.2.1.88
   H2O + L-4-hydroxyglutamic semialdehyde + NAD <-> erythro-4-hydroxy-L-glutamic acid + 2 H+ + NADH  (mitochondrion)
   Genes: RHTO_07378
   Note: Included by getModelFromHomology

25. L-erythro-4-hydroxyglutamate:2-oxoglutarate aminotransferase (r_0681), EC 2.6.1.1
   2-oxoglutarate + erythro-4-hydroxy-L-glutamic acid -> 4-hydroxy-2-oxoglutarate + L-glutamate  (cytoplasm)
   Genes: RHTO_00425 or RHTO_01027
   Note: Included by getModelFromHomology

26. L-hydroxyproline reductase (NADP) (r_0687), EC 1.5.1.2
   1-pyrroline-3-hydroxy-5-carboxylic acid + 2 H+ + NADPH -> L-proline + NADP(+)  (cytoplasm)
   Genes: RHTO_04419
   Note: Included by getModelFromHomology

27. pyrroline-5-carboxylate reductase (r_0957), EC 1.5.1.2
   1-pyrroline-5-carboxylate + 2 H+ + NADPH -> L-proline + NADP(+)  (cytoplasm)
   Genes: RHTO_04419
   Note: Included by getModelFromHomology

28. aspartate transaminase (r_0218), EC 2.6.1.1
   2-oxoglutarate + L-aspartate <-> L-glutamate + oxaloacetate  (peroxisome)
   Genes: RHTO_00425 or RHTO_01027
   Note: Included by getModelFromHomology

29. tyrosine transaminase (r_1065), EC 2.6.1.1
   3-(4-hydroxyphenyl)pyruvate + L-glutamate -> 2-oxoglutarate + L-tyrosine  (peroxisome)
   Genes: RHTO_00425 or RHTO_01027
   Note: Included by getModelFromHomology

30. L-erythro-4-hydroxyglutamate:2-oxoglutarate aminotransferase (r_0683), EC 2.6.1.1
   2-oxoglutarate + erythro-4-hydroxy-L-glutamic acid -> 4-hydroxy-2-oxoglutarate + L-glutamate  (peroxisome)
   Genes: RHTO_00425 or RHTO_01027
   Note: Included by getModelFromHomology